anxa1c, annexin A1c (Danio rerio)

Lipid-related gene in the LIPID MAPS Proteome Database (LMP011917). Gene ID 494158. UniProt Q804H0.

Synonyms: anx1c; ANX Ic; sb:cb276; zgc:86853; wu:fa22e03; wu:fj17g03; zgc:123146
Similarity: Belongs to the annexin family.
Similarity: Contains 4 annexin repeats.
Similarity: Contains annexin repeats.
GO function: calcium-dependent phospholipid binding (IEA); calcium ion binding (IEA)
Domains: Annexin; Annexin repeat, conserved site; Annexin_repeat